# Tyramine
KEGG compound C00483
Also called: 2-(p-Hydroxyphenyl)ethylamine

Properties:
  Formula: C8H11NO
  Exact mass: 137.0841
  Mol weight: 137.18

Reactions:
  L-Tyrosine <=> Tyramine + CO2 (R00736, EC 4.1.1.25, 4.1.1.28)
  Tyramine + H2O + Oxygen <=> 4-Hydroxyphenylacetaldehyde + Ammonia + Hydrogen peroxide (R02382, EC 1.4.3.21, 1.4.3.4)
  Tyramine + Oxygen + NADH + H+ <=> Dopamine + NAD+ + H2O (R02383, EC 1.14.18.1, 1.14.13.-)
  S-Adenosyl-L-methionine + Tyramine <=> S-Adenosyl-L-homocysteine + N-Methyltyramine (R02384, EC 2.1.1.27)
  Feruloyl-CoA + Tyramine <=> CoA + N-Feruloyltyramine (R02385, EC 2.3.1.110)
  Tyramine + 3,4-Dihydroxybenzaldehyde <=> Norcraugsodine + H2O (R08436)
  ATP + Tyramine + L-Glutamate <=> ADP + Orthophosphate + gamma-Glutamyltyramine (R10902, EC 6.3.4.24)

Pathways:
  Tyrosine metabolism (map00350)
  Methane metabolism (map00680)
  Isoquinoline alkaloid biosynthesis (map00950)
  Biosynthesis of plant secondary metabolites (map01060)
  Biosynthesis of alkaloids derived from shikimate pathway (map01063)
  Metabolic pathways (map01100)
  Biosynthesis of secondary metabolites (map01110)
  Biosynthesis of cofactors (map01240)
  Neuroactive ligand-receptor interaction (map04080)
  Protein digestion and absorption (map04974)

Modules:
  Methanofuran biosynthesis (M00935)

Classification:
  Compounds with biological roles > Peptides > Amines > Biogenic amines
  Phytochemical compounds > Alkaloids > Alkaloids derived from tyrosine > Tyramine derivatives

Cross-references:
  CAS: 51-67-2
  PubChem: 3766
  ChEBI: 15760
  KNApSAcK: C00001435
  PDB-CCD: AEF[PDBj]
  J-GLOBAL: J4.123H
